Pathway figure: ChoK-Full of Potential: Choline Kinase in B Cell and T Cell Malignancies
Paper: ChoK-Full of Potential: Choline Kinase in B Cell and T Cell Malignancies. Samantha Gokhale, et al. Pharmaceutics. 2021 Jun;13(6):911. PMC8234087, F2
Text mining of the figure suggests these Homo sapiens genes: CD40, TRAF3, CHKA, TLR4, BCR, MYC, PEMT, PCYT1A, PC, MAG, LPCAT1, FAAH, LACC1, PIP5K1B, PLCD3
Text mining of the figure suggests these Mus musculus genes: Cd40, Traf3, Chka, Tlr4, Bcr, Myc, Pemt, Pcyt1a, pc, Mag, Ps, Lpcat1, Faah, fa, Lacc1, Pip5k1b, Plcd3

Caption: Oncogenic pathways upstream and downstream of aberrant choline metabolism discovered in B cell malignancies. Pathway schematics depict the anabolic and catabolic pathways of PC. Enzymes are denoted in Italic font in the schematics. Metabolites, lipids and metabolic enzymes that are dysregulated in malignant B cells are indicated in red (for up-regulated) or blue (for down-regulated). Available evidence shows that overexpression of two key enzymes, CHKα and PCYT1A (also known as CCT), are overexpressed in malignant B cells and mediate increased PC biosynthesis. Loss of the tumor suppressor TRAF3 and elevation of the oncoprotein MYC are common oncogenic alterations that induce the overexpression of CHKα and PCYT1A in B cell malignancies, respectively. In addition, BAFF or CD40 stimulation induces the expression of CHKα, while TLR4 or BCR engagement induces the expression of PCYT1A in normal B lymphocytes. Expression of both CHKα and PCYT1A is also induced by the KDAC inhibitor panobinostat in DLBCL cells. Several catabolic products of PC such as DAG, PA, LPC and arachidonic acid (a fatty acid) can act as lipid second messengers to induce the activation of downstream signaling pathways. Specifically, PA has been shown to activate the PI3K-AKT pathway in DLBCL. Therapeutic targeting of CHKα by pharmacological inhibitors (TCD-717, MN58B, CK37 or EB-3D) or PCYT1A by the lipid-lowering alkaloid BBR induces apoptosis and necroptosis of malignant B cells both in vitro and in vivo, indicating a causal role for CHKα or PCYT1A overexpression in B lymphomagenesis.
